MNXR172379: nitrite reductase (cytochrome; ammonia-forming)

Reaction: 2 reduced methyl viologen (MNXM160811) + hydroxylamine (MNXM730229) = 2 paraquat dichloride (MNXM726935) + NH4(+) (MNXM729302) + H2O (WATER)
Not balanced or not checked.
Compounds:
- reduced methyl viologen (MNXM160811; metacycM:CPD-15893), C12H16N2, charge 0, SMILES CN1C=CC(C2C=CN(C)C=C2)C=C1
- hydroxylamine (MNXM730229; chebi:15429), H3NO, charge 0, SMILES [H]ON([H])[H]
- paraquat dichloride (MNXM726935; chebi:28786), C12H14Cl2N2, charge 0, SMILES C[N+]1=CC=C(C2=CC=[N+](C)C=C2)C=C1.[Cl-].[Cl-]
- NH4(+) (MNXM729302; chebi:28938), H4N, charge 1, SMILES [H][N+]([H])([H])[H]
- H2O (WATER; mnx:WATER), H2O, charge 0, SMILES [H]O[H]
EC numbers: 1.7.2.2 (nitrite reductase (cytochrome; ammonia-forming))

The same reaction in each source database:
- SABIO-RK 14524: 2 H+ + Hydroxylamine + 2 Reduced methyl viologen = H2O + NH3 + 2 Methyl viologen
